glyceraldehyde 3-phosphate degradation (P81-PWY)

Organism: Pseudomonas aeruginosa PAO1
Source: PAMDB

Proteins
Phosphoglucomutase (pgm, PA5131); Enolase (eno, PA3635); Phosphoglycerate kinase (pgk, PA0552); Glyceraldehyde-3-phosphate dehydrogenase A (gapA, PA3195); Phosphoenolpyruvate synthase (ppsA, PA1770); probable glyceraldehyde-3-phosphate dehydrogenase (PA3001); probable glyceraldehyde-3-phosphate dehydrogenase triosephosphate dehydrogenase (PA2323)

Metabolites
Hydrogen ion; ATP; AMP; ADP; Water; NADH; NAD+; phosphate; pyruvate; phosphoenolpyruvate; 3-phospho-D-glycerate; D-glyceraldehyde 3-phosphate; 1,3-bisphospho-D-glycerate; 2-phospho-D-glycerate